RORC (RAR related orphan receptor C)
Homo sapiens, iPTMnet

Substrates (phosphorylation sites) (1):
- EIF4EBP1 (eukaryotic translation initiation factor 4E binding protein 1): T36 (HPRD); T45 (HPRD); PMID 11777913, 18669648, 20068231, 19413330
